Curated chemical-gene interactions, Comparative Toxicogenomics Database
Organism: Epinephelus coioides

The compound affects the expression of mRNA:
- VDAC1 (PMID 24891093)

Compound: lipopolysaccharide, E coli O55-B5 (MeSH C482199)
